N-Glycan biosynthesis in an organism that the file does not name
Subsystem of OptFlux repository model iVW583, a genome-scale metabolic model of an organism that the file does not name. It holds 1 reaction and 1 gene.

reaction | equation | compartment | EC | gene rule | PMID
dolichyl-phosphate beta-D-mannosyltransferase | DOLP + GDPMAN -> DOLMANP + GDP | cytoplasm | 2.4.1.83 | G_0029 | -